The novel anti-androgen candidate galeterone targets deubiquitinating enzymes, USP12 and USP46, to control prostate cancer growth and survival.
The novel anti-androgen candidate galeterone targets deubiquitinating enzymes, USP12 and USP46, to control prostate cancer growth and survival. Urszula L. McClurg, et al. Oncotarget. 2018 May 18;9(38):24992-25007. PMC5982776, F4

P53 KEGG pathway analysis comprised of genes regulated commonly by galeterone and at least one of the USP12/USP46 DUBs in the RNA sequencing experiments.

Text mining of the figure suggests these Homo sapiens genes: ATM, ATR, FAS, BID, PSAP, RAX, PIGA, GNAL, PERP, IGF1, PTEN, TSC2, AN, COP1, SIAH1, USP46, GAL, IGFBP3, GFAP, GDA, MTOR, USP4, USP12, APAF1, BAX
